A pathway in Homo sapiens.

Steps of the pathway (the order is not curated; it follows the arrows of the diagram):
1. (MIR16-1, MIR16-2) leads to (ZNF622, ARHGDIA, CACNA2D1, EGFR, PANX1, FNDC3B, PPIF, NAT6 (HYAL3), CHORDC1, TMEM109, BCL2, SHOC2, KPNA3, HBXIP (LAMTOR5), SPTLC1, TXN2, HMOX1, PSAT1, IFRD1, GALNT7, UBE4A, NARG1 (NAA15), GPAM, TPM3, ARL2 (SNX15), EIF4E, GSTM4, GFM1, ATG9A, PISD, RFT1, SRPRB, SNX15, PHLDB2, SEC24A, PLK1, SLC38A1, MAP2K1IP1 (LAMTOR3), PAFAH1B2, GNL3L, SLC38A5, TMEM43, LAMC1, IPO4, FGF2, ABHD10, GFPT1, SLC12A2, NOTCH2, MRPL20, IGF2R, CDK5RAP1, ACP2, RTN4, NAPG, ITGA2, LUZP1, CA12, RARS (RARS1), CGI-38 (TPPP3), RAB30, IFRD2 (HYAL3))
2. (MIR1-1, MIR1-2) leads to (PICALM, DHX15, WDFY1, TH1L (NELFCD), POLA2, EHMT1, MTHFD2, SH3BGRL3, NRP1, KCNQ1, ASH2L, SYNE1, PTPRF, ATP6V0A1, GAK, TPM3, RFT1, ITGB4, NOTCH2, TPM4, CPOX, GJA1, SFRS9 (SRSF9), PDLIM7, PTPLAD1 (HACD3), G6PD, UHRF1, MET, TPM2, GPD2, PTBP2, DNAJB1, CSRP1, MOV10, THBS1, TPM1, HDAC4, SFXN1, AP3D1, LRP1, CORO1C, BRWD2 (WDR11), MRC2, EHMT2, CAND1, ARID1A, SSNA1, ANP32B, PWP1, LRRC8A, YWHAQ, PTMA, SNX6, AP3B1, COIL, KIAA1618, CDCP1, SLC25A1, CTSC, EGFR, PPIB, ADAR, ANPEP, AXL, ARCN1, GNPNAT1, ARF4)
3. (MIR101-1, MIR101-2) leads to EZH2 / Enx-1
4. MIR125A leads to (ERBB2, ERBB3)
5. MIR155 leads to (GNA13, FMNL2, CBFB, RAB6A, ATP6V1C1, PDLIM5, CTNNB1, NT5E, UBE2J1, RAI14, MYO10, SDCBP, CLDN1, AMIGO2, TXNRD1, HSD17B12, CYP51A1, METTL7A (TMT1A), TM6SF1, BRPF3, CUL4B, WDFY1, PTPRJ, SYNE2, HSDL1, RAB27B, SNAP29, MLSTD2 (FAR1), PDE3A, RAB34, MYO1E, DNAJB1, TP53INP1, PICALM, ANKFY1, POLE4, BET1, LYCAT (LCLAT1), BACH1 (GRIK1-AS2), TBCA, LPL, SYPL1, RCN2, MET, CEBPB, PRKCI, DSG2, MPZL1, PODXL, TRAM1, PKN2, MATR3, SCAMP1, CDK5RAP3, SH3BP4, RHEB, DHX40)
6. MIR141 leads to CLOCK
7. MIR30A leads to (TMED10, CPNE8, SLC4A7, ANPEP, STX7, NAPG, SYPL1, SLC7A11, TMEM87A, NCL (NUCLEOLIN), MBNL1, TICAM2 (TMED7), UAP1, TMED2, CBFB, NT5E, ATP2A2, TLOC1 (SEC62), DOCK7, LMNB2, TNFRSF10B, CHD1, RAD23B, GPD2, RAB27B, PPP2R4 (PTPA), SLC12A4, PPP3CA, SEC23A, CDCP1, NUCB1, AADACL1 (NCEH1), KDELC2 (POGLUT3), PAFAH1B2, ELMOD2, RBMS1, FRG1, STRN, PGM1, MET, GALNT1, TNFAIP2, NUFIP2, SLC38A1, GALNT7, TMEM41B, SLC9A3R2 (NHERF2), ZNF294 (LTN1), P4HA2, IFRD1, SLC4A10, TMED3, MYO10, RQCD1 (CNOT9), WNT5A, ATRX, SLC38A2, ITGA2, TMED7)
8. (MIR181B1, MIR181B2) leads to (VSNL1, GRIA2)
9. MIR206 leads to (ESR1, FSTL1, GJA1)
10. MIRLET7B leads to (SCYL1, TPM2, GAK, SLC25A32, FAM96A (CIAO2A), IFRD1, SLC38A1, SPRYD4, RDH10, SYPL1, SLC25A24, ATAD3B, IGF2BP1, THBS1, COIL)
11. (MIRLET7C, MIRLET7A1, MIRLET7A2, MIRLET7A3, MIRLET7B, MIRLET7D, MIRLET7E, MIRLET7F1, MIRLET7F2, MIRLET7G) leads to (CAPG, SNAP23, SPRYD4, RDH10, RHOG, IFRD1, SPCS3, CARHSP1, IGF2BP1, NEDD4, HMGA1, TTC9C, PXDN, MARS2, FNDC3A, GEMIN7, POLD2, ANAPC1, VPS39, GRPEL2, CALCOCO2, UHRF1, AARSD1 (PTGES3L-AARSD1), IPO4, KRAS, TYMS, PGRMC1, ATAD3B, SLC25A24, MTRR, SLC25A13, NXN, DOCK5, COMMD9, NRAS (CSDE1), SLC1A4, ATP6V0A1, FADS2, CHMP2A, PPP1R7, CDKAL1, SLC25A32, THBS1, POLR2C, SCYL1, MRPS24, FAM96A (CIAO2A), CDIPT, CSNK1D)
12. MIR23A leads to CXCL12
13. MIR29C leads to (SPARC, FUSIP1 (SRSF10), COL1A2, COL3A1, TDG, COL1A1, LAMC1 / laminin gamma, DNMT3A)
14. MIR23B leads to NOTCH1
15. MIR143 leads to (MAPK12 / ERK5, MAPK7)
16. MIR106A leads to (CDKN1A / p21, RB1, ARID4B / Rbp1-like, HIPK3, MYLIP)
17. (MIR129-1, MIR129-2) leads to (CAMTA1, EIF2C3 (AGO3))
18. MIR20A leads to TGFBR2
19. (MIR199A1, MIR199A2) leads to MET
20. (MIR24-1 (MIR3074), MIR24-2) leads to (MAPK14, ALK4 (ACVR1B), NOTCH1)
21. MIR30A leads to (cyr61 (CCN1), TMEM113 p/ ro2730 (WDR82), VEZT / vezatin, THBS1, SLC7A6, CDK6)
22. MIR145 leads to IRS1
23. MIR20B leads to (ARID4B / Rbp1-like, CDKN1A / p21, HIPK3, MYLIP)
24. MIR199B leads to LAMC2
25. (MIR130A, MIR130B (LOC107985532)) leads to CSF1 / MCSF
26. MIR106B leads to CDKN1A / p21
27. (MIR26A1, MIR26A2) leads to Ezh2
28. (MIR15A, MIR15B) leads to (BCL2, DMTF1)
29. MIR19B2 leads to (HIPK3, MYLIP)
30. (MIRLET7A1, MIRLET7A2, MIRLET7A3) leads to (NF2, CCND1 / Cyclin D1, MTPN)
31. MIR107 leads to (BACE1 / Beta-Secretase 1, NFIA / NF1-A)
32. (MIR34A, MIR34B, MIR34C) leads to NOTCH1
33. (MIR133B, MIR133A1, MIR133A2) leads to (PTBP2, SRF, ERG)
34. MIR21 leads to (TPM1, PDCD4)
35. MIR27B leads to (NOTCH1, CYP1B1)
36. MIR15B leads to BCL2
37. MIR1-1 leads to G6PD
38. MIR122 (MIR3591) leads to CCNG1
39. MIR34A leads to (E2F3, CCND1 / Cyclin D1, CDK6)
40. MIR221 leads to (CDKN1B / KIP1, p2, KIT)
41. MIR29A leads to (DNMT3A, BACE1)
42. MIRLET7G leads to IGF2BP1 / IMP-1
43. MIR17 leads to (E2F1, NCOA3 / AIB1, CDKN1A / p21)
44. (MIR20A, MIR20B) leads to E2F1
45. (MIR133A1, MIR133A2) leads to PKM2
46. (MIR124-1, MIR124-2, MIR124-3) leads to (CD164, MTPN, ACAA2, MAPK14, NM_032121 (MAGT1), NM_018211 (RAVER2), ATP6V0E (ATP6V0E1), RDH10, LAMC1 / laminin gamma, NM_014445 (SERP1))
47. MIR372 leads to CDKN1A / p21
48. MIR222 leads to (KIT, CDKN1B / KIP1, p2)
49. (MIR29B1, MIR29B2) leads to (Mcl1 (ADAMTSL4-AS1), DNMT3A)
50. MIR200A leads to ZEB1 / TCF8
51. MIR133B leads to PKM2
52. MIR92A2 leads to (MYLIP, HIPK3)
53. MIR375 leads to (ADIPOR2, C1QBP, MTPN, USP1)
54. MIR223 leads to NFIA
55. MIR200B leads to ZEB1 / TCF8
56. MIR29B1 leads to BACE1
57. MIR140 leads to HDAC4
58. (MIR9-1, MIR9-2, MIR9-3) leads to BACE1
59. MIR200C leads to ZEB1 / TCF8
60. MIR378A leads to TUSC2 / Fus1 , Fusion
61. (MIR23A, MIR23B) leads to HES1
62. MIR520H leads to ABCG2

Gene products (409): GNA13, TMED10, CAPG, CPNE8, SLC4A7, PICALM, ANPEP, MAPK12, TUSC2, ZNF622, ARHGDIA, SNAP23, CACNA2D1, FMNL2, SPRYD4, EGFR, STX7, DHX15, PANX1, NAPG, RDH10, SYPL1, WDFY1, NELFCD, CD164, MET, POLA2, BACE1, FNDC3B, CBFB, RAB6A, SCYL1, KIT, PPIF, SLC7A11, E2F3, ATP6V1C1, TMEM87A, NUCLEOLIN, HDAC4, RHOG, SPARC, ADAMTSL4-AS1, ARID4B, IFRD1, EHMT1, PDLIM5, CTNNB1, SRSF10, SPCS3, IRS1, MBNL1, TMED7, MTHFD2, NT5E, SH3BGRL3, HYAL3, UAP1, TMED2, CARHSP1, CHORDC1, NRP1, ESR1, KCNQ1, UBE2J1, IGF2BP1, TPM2, ADIPOR2, RAI14, TMEM109, CCN1, ASH2L, ATP2A2, MAPK14, SEC62, MYO10, COL1A2, DOCK7, BCL2, SYNE1, CDKN1B, NEDD4, SHOC2, PTPRF, ATP6V0A1, GAK, DNMT3A, HMGA1, ERBB2, SDCBP, CLDN1, LMNB2, TTC9C, PXDN, MTPN, TNFRSF10B, TPM3, RFT1, MARS2, ITGB4, FNDC3A, NOTCH2, TPM4, CPOX, GEMIN7, POLD2, CDKN1A, ANAPC1, PTBP2, KPNA3, NF2, CHD1, RAD23B, AMIGO2, GJA1, HIPK3, NFIA, TXNRD1, SLC25A32, COL3A1, GPD2, SRF, HSD17B12, SRSF9, CYP51A1, CLOCK, VSNL1, VPS39, RAB27B, CIAO2A, PDLIM7, NOTCH1, HACD3, GRPEL2, DMTF1, LAMC2, G6PD, CALCOCO2, PTPA, UHRF1, TMT1A, LAMTOR5, SPTLC1, TDG, ACAA2, SLC12A4, TXN2, HMOX1, PTGES3L-AARSD1, WDR82, E2F1, PPP3CA, SLC38A1, TM6SF1, PSAT1, BRPF3, SEC23A, CDCP1, DNAJB1, CUL4B, CSRP1, GALNT7, PTPRJ, UBE4A, SYNE2, SLC25A24, MAPK7, HSDL1, MOV10, NAA15, NUCB1, VEZT, NCOA3, FSTL1, THBS1, ZEB1, C1QBP, GPAM, MYLIP, SNAP29, NCEH1, FAR1, ERG, POGLUT3, TPM1, SFXN1, IPO4, SNX15, MAGT1, EIF4E, AP3D1, GSTM4, LRP1, RAVER2, GFM1, CAMTA1, EZH2, AGO3, PDE3A, PAFAH1B2, ATG9A, HES1, ELMOD2, CORO1C, PISD, RBMS1, RAB34, KRAS, WDR11, FRG1, ERBB3, MRC2, EHMT2, STRN, CAND1, PGM1, TYMS, PGRMC1, ARID1A, SRPRB, SSNA1, ATAD3B, MYO1E, GALNT1, ANP32B, PHLDB2, PWP1, CSF1, MTRR, ACVR1B, LRRC8A, SEC24A, PKM, TNFAIP2, GRIA2, YWHAQ, NUFIP2, SLC25A13, ATP6V0E1, PLK1, TP53INP1, NXN, RB1, TMEM41B, COL1A1, LAMTOR3, GNL3L, SLC38A5, PTMA, ANKFY1, DOCK5, POLE4, TMEM43, NHERF2, BET1, LAMC1, SLC7A6, LTN1, SNX6, AP3B1, COMMD9, CCND1, FGF2, LCLAT1, CSDE1, COIL, GRIK1-AS2, SLC1A4, TBCA, SERP1, LPL, KIAA1618, P4HA2, CDK6, ABHD10, SLC4A10, TMED3, SLC25A1, FADS2, ABCG2, CNOT9, RCN2, GFPT1, CHMP2A, PPP1R7, SLC12A2, MRPL20, CEBPB, IGF2R, CTSC, CDKAL1, CDK5RAP1, POLR2C, CYP1B1, CXCL12, TGFBR2, PRKCI, PDCD4, DSG2, MRPS24, ACP2, MPZL1, RTN4, PODXL, PPIB, WNT5A, TRAM1, PKN2, ADAR, MATR3, USP1, ITGA2, CCNG1, LUZP1, CDIPT, AXL, SCAMP1, ATRX, SLC38A2, CA12, CDK5RAP3, ARCN1, CSNK1D, RARS1, TPPP3, SH3BP4, RAB30, GNPNAT1, RHEB, DHX40, ARF4, MIRLET7A1, MIRLET7A2, MIRLET7A3, MIRLET7G, MIRLET7B, MIRLET7C, MIRLET7D, MIRLET7E, MIRLET7F1, MIRLET7F2, MIR155, MIR16-1, MIR16-2, MIR1-1, MIR1-2, MIR30A, MIR101-1, MIR101-2, MIR106A, MIR106B, MIR107, MIR3591, MIR124-1, MIR124-2, MIR124-3, MIR15B, MIR17, MIR133B, MIR125A, MIR129-1, MIR129-2, MIR130A, LOC107985532, MIR133A1, MIR133A2, MIR140, MIR141, MIR143, MIR145, MIR15A, MIR181B1, MIR181B2, MIR199A1, MIR199A2, MIR199B, MIR19B2, MIR20A, MIR20B, MIR200A, MIR200B, MIR200C, MIR21, MIR221, MIR222, MIR223, MIR23A, MIR23B, MIR206, MIR29B1, MIR29B2, MIR29A,
MIR26A1, MIR26A2, MIR3074, MIR24-2, MIR27B, MIR29C, MIR34A, MIR34B, MIR34C, MIR372, MIR375, MIR520H, MIR92A2, MIR378A, MIR9-1, MIR9-2, MIR9-3

This is the pathway: miR-targeted genes in muscle cell
Homo sapiens pathway, WikiPathways WP2005
Classified as: microRNA pathway; muscle cell

This cataloge pathway was created using the database from "http://diana.cslab.ece.ntua.gr/tarbase/" with exclusions based on evidance type. This pathway only incldes miR targeted genes expressed in Muscle cells. This pathway is meant for data mapping.

References:
- Skoufos G et al. (2024) TarBase-v9.0 extends experimentally supported miRNA-gene interactions to cell-types and virally encoded miRNAs. Nucleic Acids Res. PMID 37986224